KCNA3 (potassium voltage-gated channel, shaker-related subfamily, member 3)
Signalling relations curated in SPIKE. Organism: Homo sapiens.

- Interacts with: DLG1 (IP) [PMID 9341123]